L-serine biosynthesis in Nocardioides sp. (strain ATCC BAA-499 / JS614)

Class: Amino-acid biosynthesis

Sub-pathway: L-serine from 3-phospho-D-glycerate
Step 2 of 3: Phosphoserine aminotransferase, gene serC (Noca_0730), UniProt A1SEM0, EC 2.6.1.52
  O-phospho-L-serine + 2-oxoglutarate = 3-phosphooxypyruvate + L-glutamate [RHEA:14329]
  4-(phosphooxy)-L-threonine + 2-oxoglutarate = (R)-3-hydroxy-2-oxo-4-phosphooxybutanoate + L-glutamate [RHEA:16573]
  Cofactors: pyridoxal 5'-phosphate
  Location: Cytoplasm
  Function: Catalyzes the reversible conversion of 3-phosphohydroxypyruvate to phosphoserine and of 3-hydroxy-2-oxo-4-phosphonooxybutanoate to phosphohydroxythreonine.
  Evidence for the pathway: by sequence model
